Organism: Pseudomonas aeruginosa PAO1
Location: Cytoplasmic
General function: metabolic process
Specific function: catalytic activity, 5-carboxymethyl-2-hydroxymuconate delta-isomerase activity, 5-oxopent-3-ene-1,2,5-tricarboxylate decarboxylase activity

Protein: conserved hypothetical protein (PA4121)